MNXR156476: Lipopolysaccharide with a long O-antigenconsisting of 15 repeat unitsgroup O:17 export

Reaction: Periplasmic lipopolysaccharide group O:17 with a long O antigen polysaccharide (MNXM1092090) [side 1] = Periplasmic lipopolysaccharide group O:17 with a long O antigen polysaccharide (MNXM1092090) [side 2]
Mass and charge balanced. Transport between compartments.
Compounds:
- Periplasmic lipopolysaccharide group O:17 with a long O antigen polysaccharide (MNXM1092090; biggM:LPS17__L)

The same reaction in each source database:
- BiGG EX_LPS17__L_e (Lipopolysaccharide with a long O-antigenconsisting of 15 repeat unitsgroup O:17 export): Periplasmic lipopolysaccharide group O:17 with a long O antigen polysaccharide [model boundary] = Periplasmic lipopolysaccharide group O:17 with a long O antigen polysaccharide [extracellular]
- BiGG LPS17TL (Lipopolysaccharide with long O-antigen consisting of 25 repeat units group O:17 lpt translocase via ATP binding cassette): Periplasmic lipopolysaccharide group O:17 with a long O antigen polysaccharide [extracellular] = Periplasmic lipopolysaccharide group O:17 with a long O antigen polysaccharide [periplasm]
